# fhuB-fhuG-fhuC operon

Organism: Bacillus subtilis 168
Source: SubtiWiki

Genes in order:
1. fhuB (BSU_33310): hydroxamate siderophore ABC transporter  (ferrichrome und ferrioxamine) (permease)
2. fhuG (BSU_33300): hydroxamate siderophore ABC transporter (ferrichrome und ferrioxamine) (permease)
3. fhuC (BSU_33290): hydroxamate siderophore ABC transporter (ATP-binding protein) (ferrichrome und ferrioxamine)

Repressed by: fur
